5 reactions in ModelSEED biochemistry, ordered through shared intermediates.

1. rxn00611 | sn-Glycerol-3-phosphate:NAD+ 2-oxidoreductase | NAD + Glycerol-3-phosphate <=> NADH + H+ + Glycerone-phosphate | EC 1.1.1.8, 1.1.1.94; dG'0 5.6 +/- 1.0 kcal/mol (openTECR)
2. rxn42021 | unnamed reaction | Glycerone-phosphate + cis-octadec-9-enoyl-coa <=> CoA + Oleoylglycerone phosphate | EC 2.3.1.42; dG'0 -0.9 +/- 0.6 kcal/mol (eQuilibrator)
3. rxn45807 | unnamed reaction | NADP + 1-Acyl-sn-glycerol 3-phosphate <=> NADPH + H+ + Oleoylglycerone phosphate | dG'0 6.4 +/- 0.3 kcal/mol (eQuilibrator)
4. rxn28970 | RXNQT-4385.m | Glycerol-3-phosphate + cis-octadec-9-enoyl-coa <=> CoA + 1-Acyl-sn-glycerol 3-phosphate | EC 2.3.1.15; dG'0 0.2 +/- 0.6 kcal/mol (eQuilibrator)
5. rxn40622 | unnamed reaction | 1-Acyl-sn-glycerol 3-phosphate + cis-octadec-9-enoyl-coa <=> CoA + 1,2-(9Z-octadecenoyl)-sn-glycero-3-phosphate | EC 2.3.1.51; dG'0 -0.3 +/- 0.6 kcal/mol (eQuilibrator)

These steps belong to the MetaCyc pathway phosphatidate biosynthesis (yeast).
Classes: Phospholipid Biosynthesis; Fatty Acid and Lipid Biosynthesis